Caption: Regulation of the floral transition by the sugar signaling pathway in different photoperiods in SAM and Leaves. Proteins involved in signaling pathways under SD, LD, or both photoperiods are shown in ovals with a blue, orange, or blue-orange background. The positive regulatory interactions are depicted by blue arrows and negative interactions are depicted by red T-bars. The thick lines represent protein-protein interactions, whereas thin lines indicate transcriptional regulation. Unknown mechanisms are depicted by dotted lines and sugar transport is depicted by wavy lines.
Paper: Isoprenoid-Derived Metabolites and Sugars in the Regulation of Flowering Time: Does Day Length Matter?. Katarzyna Gawarecka, et al. Front Plant Sci. 2021;12:765995. PMC8738093, F6
Pathway figure: Isoprenoid-Derived Metabolites and Sugars in the Regulation of Flowering Time: Does Day Length Matter?
